neuropeptide Y (18-36)
organism not stated, Comparative Toxicogenomics Database, MeSH C059889

Interactions in context:
- neuropeptide Y (18-36) inhibits the reaction [NPY protein results in increased abundance of Inositol 1,4,5-Trisphosphate] (PMID 7742479)
- neuropeptide Y (18-36) inhibits the reaction [PYY protein results in increased abundance of Inositol 1,4,5-Trisphosphate] (PMID 7742479)
